2-(Long-chain-fatty acyl)-3-mycolipenoyl-trehalose
KEGG compound C22063

Properties
* Formula: C40H71O13R

Reactions
* Mycolipenoyl-CoA + 2-(Long-chain-fatty acyl)-trehalose <=> 2-(Long-chain-fatty acyl)-3-mycolipenoyl-trehalose + CoA (R12288, EC 2.3.1.278)

Comment
* Generic compound in reaction hierarchy
* R = long-chain fatty acyl

Cross-references
* PubChem: 384585123
